Estradiol
Pelophylax lessonae, Comparative Toxicogenomics Database, MeSH D004958

Estradiol results in increased expression of protein:
- FAAH (PMID 26586207)

Interactions in context:
- Fulvestrant inhibits the reaction [Estradiol results in increased expression of FAAH protein] (PMID 26586207)

Effects on cell and tissue processes:
- [anandamide affects estrogen metabolic process] which results in increased abundance of Estradiol, in Testis (PMID 26586207)
